N-(2-hydroxybenzyl)-2-(4-iodo-2,5-dimethoxyphenyl)ethan-1-aminium
Rattus norvegicus, Comparative Toxicogenomics Database, MeSH C000626350

N-(2-hydroxybenzyl)-2-(4-iodo-2,5-dimethoxyphenyl)ethan-1-aminium results in decreased expression of protein:
- Pak1 (PMID 34843874)

Effects on cell and tissue processes:
- N-(2-hydroxybenzyl)-2-(4-iodo-2,5-dimethoxyphenyl)ethan-1-aminium results in decreased cellular metabolic process, in Myocytes, Cardiac, Cell Line (PMID 34843874)
